Regulon: SoxR regulon
Organism: Vibrio parahaemolyticus RIMD 2210633
Source: RegPrecise 3
Regulator type: Transcription factor
Regulation mode: activator (repressor)
Size: 5 genes in 5 operons
Method: comparative genomics reconstruction; positions are relative to the first gene's start codon
Biological process: Superoxide stress response
Effector: Paraquat
Regulator family: MerR
Regulator locus tag: VPA0335
Regulog: SoxR - Vibrionales

Regulated operons:
- soxR. Site: ACCTCAAGTAAACTTGAGGT at -60 (score 6.8). Genes: soxR (VPA0335): Redox-sensitive transcriptional activator, MerR family.
- PF07690. Site: ACCTCAAGTTTACTTGAGGT at -160 (score 6.8). Genes: PF07690 (VPA0333): Permease of the major facilitator superfamily.
- PF00903. Site: ACCTAAACTTAGCTTGAGGT at -69 (score 6.5). Genes: PF00903 (VPA0391): Glyoxalase/bleomycin resistance protein/dioxygenase.
- PF00903. Site: ACCTCGATTTAACTTGAGGT at -67 (score 6.4). Genes: PF00903 (VPA1685): Glyoxalase/bleomycin resistance protein/dioxygenase.
- wrbA. Site: ACCTAAACCAAACTTGAGGT at -70 (score 6.2). Genes: wrbA (VPA1738): Multimeric flavodoxin.
